Pathway: peptidyl-diphthamide biosynthesis
Organism: Saccharolobus islandicus (strain M.16.27) (Sulfolobus islandicus)

Class: Protein modification

Member: Diphthine synthase, gene dphB (M1627_1323), UniProt C3N5D1, EC 2.1.1.98
  2-[(3S)-amino-3-carboxypropyl]-L-histidyl-[translation elongation factor 2] + 3 S-adenosyl-L-methionine = diphthine-[translation elongation factor 2] + 3 S-adenosyl-L-homocysteine + 3 H(+) [RHEA:36415]
  Function: S-adenosyl-L-methionine-dependent methyltransferase that catalyzes the trimethylation of the amino group of the modified target histidine residue in translation elongation factor 2 (EF-2), to form an intermediate called diphthine. The three successive methylation reactions represent the second step of diphthamide biosynthesis.
  Evidence for the pathway: by sequence model
